# TCF12
Type: protein
Organism: Homo sapiens
Identifier: Q99081
Protein name: Transcription factor 12

Curated causal relations that act on it:
1. NOTCH1 (Neurogenic locus notch homolog protein 1) increases the expression of TCF12 by transcriptional regulation (indirect).
  Evidence (PMID 22577461; Homo sapiens): E2a positively regulates notch1 expression, which induces the expression of hebalt, bcl11b, and il7r.
2. ID1 (DNA-binding protein inhibitor ID-1) down-regulates the activity of TCF12 by binding; target in MYOD/HEB.
  Evidence (PMID 9242638; Mus musculus, C3H10T1/2 cell; 2): All three Ids bound with high affinity to E proteins .Each Id was able to disrupt the ability of E protein-MyoD complexes to transactivate from a muscle creatine kinase reporter construct in vivo.
3. ID2 (DNA-binding protein inhibitor ID-2) down-regulates the activity of TCF12 by binding; target in MYOD/HEB.
  Evidence (PMID 9242638; Mus musculus, C3H10T1/2 cell; 2): All three Ids bound with high affinity to E proteins .Each Id was able to disrupt the ability of E protein-MyoD complexes to transactivate from a muscle creatine kinase reporter construct in vivo.
4. ID3 (DNA-binding protein inhibitor ID-3) down-regulates the activity of TCF12 by binding; target in MYOD/HEB.
  Evidence (PMID 9242638; Mus musculus, C3H10T1/2 cell; 2): All three Ids bound with high affinity to E proteins .Each Id was able to disrupt the ability of E protein-MyoD complexes to transactivate from a muscle creatine kinase reporter construct in vivo.